Organism: Streptococcus pyogenes str. Manfredo
Source: Abasy Atlas

Targets (3):
- SpyM51572, sensor histidine kinase
- SpyM51659, collagen-like surface protein
- scpA (SpyM51550), C5A peptidase precursor

Regulon: SpyM51683 regulon
